MNXR135306: reaction in the MetaNetX namespace

Reaction: indole alkaloid (MNXM18654) = 3alpha(S)-strictosidine (MNXM728173)
Not balanced or not checked.
Compounds:
- indole alkaloid (MNXM18654; chebi:38958)
- 3alpha(S)-strictosidine (MNXM728173; chebi:58193), C27H35N2O9, charge 1, SMILES C=C[C@H]1[C@H](O[C@@H]2O[C@H](CO)[C@@H](O)[C@H](O)[C@H]2O)OC=C(C(=O)OC)[C@H]1C[C@@H]1[NH2+]CCC2=C1NC1=CC=CC=C12

The same reaction in each source database:
- ModelSEED rxn06622: Strictosidine = Indole alkaloid
